Subunit: PTPN22
Organism: Homo sapiens

Complexes listed under this subunit:
1. PTPN22 x2 [PDB; PDB:2qct, PDB:4j51, PDB:2p6x, PDB:2qcj, PDB:3olr]